Lpin2 (Phosphatidate phosphatase LPIN2, Q99PI5), Mus musculus
============================================================

Lipid metabolism enzyme curated in SwissLipids (SLP:000000602). Curated reactions: 1.

1. 1,2-diacyl-sn-glycero-3-phosphate + H2O => phosphate + 1,2-diacyl-sn-glycerol (RHEA:27430)